# LHX3 (LIM homeobox 3)

Organism: Homo sapiens
Source: TRRUST v2
Content: regulatory links found by sentence-based text mining and checked by hand

Activated targets (1):
- FSHB (follicle stimulating hormone subunit beta): PMID 23766128, 15271874
